Pathway figure: Schematic model of AG activity in melanoma cells based on the results shown in this study and published previously
Paper: 17-Aminogeldanamycin Inhibits Constitutive Nuclear Factor-Kappa B (NF-κB) Activity in Patient-Derived Melanoma Cell Lines. Mariusz L. Hartman, et al. Int J Mol Sci. 2020 Jun;21(11):3749. PMC7312877, F6
Automatic matches of the figure's words to Homo sapiens gene names (unchecked): HSP90B1, TRAP1, HSP90AB1, NFKB1, NFKB2, REL, RELA, RELB, MMP2, VEGFD, VEGFB, PGF, VEGFA, VEGFC, CXCL8

Caption: A schematic model of AG activity in melanoma cells based on the results shown in this study and published previously []. A heat shock protein 90 (HSP90) has been shown to control the p65/NF-κB signaling pathway and endoplasmic reticulum (ER) homeostasis, among others. AG inhibits HSP90 activity that is associated with a reduction of phospho-p65 levels and expression of NF-κB target genes, including VEGF, CXCL8, and CCND1. In this way, AG can affect different cellular programs. In turn, AG does not change the levels of BCL-XL and MMP-2, suggesting that regulators other than NF-κB play a dominant role in the activation of their expression.
